# TWD1, putative peptidyl-prolyl cis-trans isomerase FKBP42 (Arabidopsis thaliana)

Lipid-related gene in the LIPID MAPS Proteome Database (LMP010752). Gene ID 821718. UniProt Q9LDC0.

Synonyms: ATFKBP42; FK506-BINDING PROTEIN 42; FKBP42; TWD1; TWISTED DWARF 1; UCU2; ULTRACURVATA 2
Alternate names: putative peptidyl-prolyl cis-trans isomerase FKBP42
EC Number: 5.2.1.8
Summary: encodes a 42 kDa FK506-binding protein (AtFKBP42) that possesses similarity to multidomain peptidyl-prolyl cis/trans isomerases (PPIases, EC 5.2.1.8), which are known to be components of mammalian steroid hormone receptor complexes. The protein appears to be localized to the plasma membrane by electron microscopy and binds to HSP90.1 and calmodulin in vitro. It also aggregates citrate synthase in vitro but does NOT show PPIase activity in vivo. Mutants are reduced in size and exhibit disoriented growth in all organs.
GO function: FK506 binding (IBA); calmodulin binding (IDA); peptidyl-prolyl cis-trans isomerase activity (ISS)
GO process: auxin-activated signaling pathway (IEA); leaf development (IMP); peptidyl-proline modification (IBA); protein folding (IEA); protein peptidyl-prolyl isomerization (ISS)
GO component: endoplasmic reticulum (IEA); integral component of membrane (IEA); plasma membrane (IDA); vacuole (IEA)
Domains: Elongated TPR repeat-containing domain; Peptidyl-prolyl cis-trans isomerase, FKBP-type; Peptidyl-prolyl cis-trans isomerase, FKBP-type, domain; Tetratricopeptide repeat; Tetratricopeptide repeat-containing domain; Tetratricopeptide-like helical domain